Protein lipoylation via endogenous pathway in Beijerinckia indica subsp. indica (strain ATCC 9039 / DSM 1715 / NCIMB 8712)

Class: Protein modification

Sub-pathway: protein N(6)-(lipoyl)lysine from octanoyl-[acyl-carrier-protein]
Step 2 of 2: Lipoyl synthase, gene lipA (Bind_1509), UniProt B2IB58, EC 2.8.1.8
  [[Fe-S] cluster scaffold protein carrying a second [4Fe-4S](2+) cluster] + N(6)-octanoyl-L-lysyl-[protein] + 2 oxidized [2Fe-2S]-[ferredoxin] + 2 S-adenosyl-L-methionine + 4 H(+) = [[Fe-S] cluster scaffold protein] + N(6)-[(R)-dihydrolipoyl]-L-lysyl-[protein] + 4 Fe(3+) + 2 hydrogen sulfide + 2 5'-deoxyadenosine + 2 L-methionine + 2 reduced [2Fe-2S]-[ferredoxin] [RHEA:16585]
  Cofactors: [4Fe-4S] cluster
  Location: Cytoplasm
  Function: Catalyzes the radical-mediated insertion of two sulfur atoms into the C-6 and C-8 positions of the octanoyl moiety bound to the lipoyl domains of lipoate-dependent enzymes, thereby converting the octanoylated domains into lipoylated derivatives.
  Evidence for the pathway: by sequence model
